RHEA:51428: (aminoalkyl)phosphonate N-acetyltransferase

Enzyme classification: EC 2.3.1.280, (aminoalkyl)phosphonate N-acetyltransferase
Equation: aminomethylphosphonate + acetyl-CoA = 2-N-acetamidomethylphosphonate + CoA
Left side:
- aminomethylphosphonate [(aminomethyl)phosphonate(1−)]: CHEBI:133674; formula CH5NO3P, charge -1; SMILES [NH3+]CP(=O)([O-])[O-]
- acetyl-CoA [acetyl-CoA(4−)]: CHEBI:57288; formula C23H34N7O17P3S, charge -4; SMILES CC(=O)SCCNC(=O)CCNC(=O)[C@H](O)C(C)(C)COP(=O)([O-])OP(=O)([O-])OC[C@H]1O[C@@H](n2cnc3c(N)ncnc32)[C@H](O)[C@@H]1OP(=O)([O-])[O-]
Right side:
- 2-N-acetamidomethylphosphonate [(acetamidomethyl)phosphonate(1−)]: CHEBI:134093; formula C3H7NO4P, charge -1; SMILES CC(=O)NCP(=O)([O-])O
- CoA [coenzyme A(4−)]: CHEBI:57287; formula C21H32N7O16P3S, charge -4; SMILES CC(C)(COP(=O)([O-])OP(=O)([O-])OC[C@H]1O[C@@H](n2cnc3c(N)ncnc32)[C@H](O)[C@@H]1OP(=O)([O-])[O-])[C@@H](O)C(=O)NCCC(=O)NCCS
Reaction SMILES (left to right): [NH3+]CP(=O)([O-])[O-].CC(=O)SCCNC(=O)CCNC(=O)[C@H](O)C(C)(C)COP(=O)([O-])OP(=O)([O-])OC[C@H]1O[C@@H](N2C=NC3=C2N=CN=C3N)[C@H](O)[C@@H]1OP(=O)([O-])[O-]>>CC(=O)NCP(=O)([O-])O.CC(C)(COP(=O)([O-])OP(=O)([O-])OC[C@H]1O[C@@H](N2C=NC3=C2N=CN=C3N)[C@H](O)[C@@H]1OP(=O)([O-])[O-])[C@@H](O)C(=O)NCCC(=O)NCCS
Status: approved, chemically balanced.
Cross-references: EcoCyc RXN0-7014; MetaCyc RXN0-7014

Enzymes curated in Swiss-Prot (2 proteins, 2 organisms):
- Escherichia coli (strain K12): phnO, Aminoalkylphosphonate N-acetyltransferase (P16691; experimental; PMID:23056305)
- Salmonella typhimurium (strain LT2 / SGSC1412 / ATCC 700720): phnO, Aminoalkylphosphonate N-acetyltransferase (Q8ZKE6; experimental; PMID:16503658)

Literature: PMID:16503658, PMID:23056305
